MNXR198986: L-serine--[L-seryl-carrier protein] ligase

Reaction: L-Seryl-[peptidyl-carrier protein] + AMP = Peptidyl-carrier protein + (L-Seryl)adenylate
Not balanced or not checked.
Compounds:
- L-Seryl-[peptidyl-carrier protein] (MNXM1562486; keggC:C22390), C3H6NO2S*, charge 0, SMILES [*]SC(=O)[C@@H](N)CO
- AMP (MNXM728294; chebi:456215), C10H12N5O7P, charge -2, SMILES NC1=NC=NC2=C1N=CN2[C@@H]1O[C@H](COP(=O)([O-])[O-])[C@@H](O)[C@H]1O
- Peptidyl-carrier protein (MNXM162583; keggC:C21097), H4S*, charge 0, SMILES [H]S[*]([H])([H])[H]
- (L-Seryl)adenylate (MNXM726942; chebi:286), C13H19N6O9P, charge 0, SMILES NC1=NC=NC2=C1N=CN2[C@@H]1O[C@H](COP(=O)(O)OC(=O)[C@H](N)CO)[C@@H](O)[C@H]1O
EC numbers: 6.2.1.72 (L-serine--[L-seryl-carrier protein] ligase)

The same reaction in each source database:
- KEGG R12780: (L-Seryl)adenylate + Peptidyl-carrier protein <=> AMP + L-Seryl-[peptidyl-carrier protein]
